Tankyrin 1-tankyrin 2-TRF1 complex
Homo sapiens, CORUM

TRF1 binding allows tankyrase to regulate telomere dynamics. Mouse TRF1 lacks the binding motif for tankyrase.

Functions: nucleus; chromosome organization
Purification: affinity chromatography technology
Reference: PMID 12080061

Subunits (3):
- TNKS2 (tankyrase 2): Poly [ADP-ribose] polymerase tankyrase-2
- TERF1 (telomeric repeat binding factor 1): Telomeric repeat-binding factor 1
- TNKS (tankyrase): Poly [ADP-ribose] polymerase tankyrase-1
